Utilization of mannose

Organism: Bacillus subtilis 168
Source: SubtiWiki functional category

Parent categories: Metabolism > Carbon metabolism > Utilization of specific carbon sources

Genes and their functions:
- manA (BSU_12020): mannose utilization
   product: mannose-6-phosphate isomerase
   reaction: D-mannose 6-phosphate => D-fructose 6-phosphate (according to UniProt)
- manP (BSU_12010): mannose uptake and phosphorylation, control of manR activity
   product: mannose-specific PTS, EIIBCA
   reaction: transport  and concomitant phosphorylation of mannose; D-mannose + Nπ-phospho-L-histidyl-[protein] => D-mannose 6-phosphate + L-histidyl-[protein] (according to UniProt)
   modification: phosphorylation on Ser-365 [PMID 17218307]
   localization: cell membrane (according to UniProt)
- manR (BSU_12000): regulation of mannose utilization
   product: transcriptional activator, PRD-type
   reaction: D-mannose + Nπ-phospho-L-histidyl-[protein] => D-mannose 6-phosphate + L-histidyl-[protein] (according to UniProt)
   modification: phosphorylation by manP inactivates manR (in the absence of mannose), phosphorylation by HPr stimluates manR [PMID 20139185]
- pmi (BSU_35790): mannose utilization
   product: mannose-6-phosphate isomerase
   EC: 5.3.1.8
   reaction: D-mannose 6-phosphate => D-fructose 6-phosphate (according to UniProt)
